Pathway: L-threonine degradation via oxydo-reductase pathway
Organism: Salmonella arizonae (strain ATCC BAA-731 / CDC346-86 / RSK2980)

Class: Amino-acid degradation

Sub-pathway: glycine from L-threonine
Step 1 of 2: L-threonine 3-dehydrogenase, gene tdh (SARI_03933), UniProt A9MKQ8, EC 1.1.1.103
  L-threonine + NAD(+) = (2S)-2-amino-3-oxobutanoate + NADH + H(+) [RHEA:13161]
  Cofactors: Zn(2+)
  Location: Cytoplasm
  Function: Catalyzes the NAD(+)-dependent oxidation of L-threonine to 2-amino-3-ketobutyrate.
  Evidence for the pathway: by sequence model
